Tamoxifen
Oryctolagus cuniculus, Comparative Toxicogenomics Database, MeSH D013629

Interactions in context:
- Tamoxifen inhibits the reaction [IL1B protein results in increased abundance of Nitric Oxide] (PMID 17068060)
